# Chronic atrial and intestinal dysrhythmia
KEGG disease H02122
Also called: CAID syndrome
Category: Cardiovascular disease

Chronic atrial and intestinal dysrhythmia, termed CAID syndrome, is a cohesinopathy syndrome characterized by a unique combination of cardiac arrhythmias and intestinal pseudo-obstruction. It has been reported that a single homozygous mutation in SGOL1 predisposes to this generalized co-occurring cardiac and intestinal rhythm phenotype.

[Genes]
  SGOL1 (shugoshin 1)

[Pathways]
  Cell cycle (hsa04110)

[Networks]
  Chromosome cohesion and segregation (nt06512)

[Classification]
  Human diseases in ICD-11 classification > 11 Diseases of the circulatory system > Cardiac arrhythmia > BC65  Cardiac arrhythmia associated with genetic disorder
  Pathway-based classification of diseases > Cellular process > nt06512  Chromosome cohesion and segregation

[Comment]
  See also H00729 and H01276.

[Cross-references]
  ICD-11: BC65.Y
  OMIM: 616201

[References]
  Krantz ID. Cohesin embraces new phenotypes. Nat Genet 46:1157-8 (2014) doi:10.1038/ng.3123
  Chetaille P et al. Mutations in SGOL1 cause a novel cohesinopathy affecting heart and gut rhythm. Nat Genet 46:1245-9 (2014) doi:10.1038/ng.3113
